Drought stress response in plants: calcium-dependent protein kinases (CDPKs) pathways and transcriptional regulation
Calcium-dependent protein kinases as central hubs in plant abiotic stress signaling: mechanisms and prospects for crop improvement. Samuel Azupio, et al. Front Plant Sci. 2026 Jan 30;16(NA). PMC12903280, F1

Mechanisms of drought stress response in plants: calcium-dependent protein kinases (CDPKs) pathways and transcriptional regulation. Drought stress is perceived by root systems and triggers osmotic/mechanosensitive signaling such as OSCA1, leading to calcium Ca2+ influx into the cell. The rise in cytosolic calcium activates Calcium-dependent protein kinases (CDPKs), which initiate phosphorylation cascades affecting target proteins such as transcription factors. Simultaneously, the abscisic acid (ABA) pathway is engaged through ABA perception by PYR/PYL/RCAR receptor families, resulting in SnRK2 kinase activation and suppression of PP2C phosphatases (e.g., ABI1). Signal transduction from both Ca2+ and ABA pathways converge at transcriptional regulation, where the integration of these signals drives the activation of ABA- and Ca2+ responsive transcription factors and the expression of stress-adaptive genes. These transcriptional changes promote key adaptive responses, including stomatal closure, antioxidant defense, LEA protein accumulation, and proline synthesis. Dashed arrows indicate cross-talk and regulatory interactions between pathways, highlighting mechanistic convergence in the orchestration of drought tolerance strategies
